Relations of Homo sapiens NEUROD6 in Comparative Toxicogenomics Database, through Pathway Commons

NEUROD6 is affected by 2-palmitoylglycerol [PMID 37199045]; aflatoxin B1 [PMID 27153756]; benzo[a]pyrene [PMID 27901495]; cyclosporin A [PMID 27989131]; entinostat [PMID 27188386]; methylmercury chloride [PMID 34089799].